Curated chemical-gene interactions, Comparative Toxicogenomics Database
Organism: Mus musculus

The compound results in decreased expression of mRNA:
- Mt1 (PMID 19386279)

Compound: thiosalicylic acid (MeSH C441201)
